Organism: Homo sapiens

Receptors in cell-cell communication lists:
1. SLC43A1 (Large neutral amino acids transporter small subunit 3): listed by MEBOCOST; metabolite transporter; PMID 31997805
2. SLC43A2 (Large neutral amino acids transporter small subunit 4): listed by MEBOCOST; metabolite transporter

Ligand: L-Valine